7,8-dihydroneopterin triphosphate biosynthesis in Streptococcus pneumoniae (strain Taiwan19F-14)

Class: Cofactor biosynthesis

Sub-pathway: 7,8-dihydroneopterin triphosphate from GTP
Step 1 of 1: GTP cyclohydrolase 1, gene folE (SPT_0337), UniProt C1CPG4, EC 3.5.4.16
  GTP + H2O = 7,8-dihydroneopterin 3'-triphosphate + formate + H(+) [RHEA:17473]
  Evidence for the pathway: by sequence model
